probable transcriptional regulator (PA2877)

Organism: Pseudomonas aeruginosa PAO1
Location: Cytoplasmic
General function: regulation of transcription, DNA-templated, pathogenesis
Specific function: sequence-specific DNA binding transcription factor activity